Curated chemical-gene interactions, Comparative Toxicogenomics Database
Organism: Rattus norvegicus

The compound affects the splicing of mRNA:
- Bcl2l1 (PMID 25762722)

Effects on cell and tissue processes:
- [sodium arsenite affects arachidonic acid metabolic process] which results in increased abundance of the compound, in Liver (PMID 32593899)
- [Tetrachlorodibenzodioxin results in increased regulation of fatty acid metabolic process] which results in decreased abundance of the compound, in Liver (PMID 28487374)
- [Tetrachlorodibenzodioxin results in increased regulation of fatty acid metabolic process] which results in increased abundance of the compound, in Serum (PMID 28487374)

Compound: 5-hydroxy-6,8,11,14-eicosatetraenoic acid (MeSH C022022)
